D-Aldoses (cpd26809) in ModelSEED biochemistry

formula CHOR, charge 0; SMILES *C=O

Synonyms: a D-aldose

MetaCyc D-Aldoses

Formed in:
- alpha-D-Aldosyl beta-D-fructoside + D-Aldoses <=> alpha-D-Aldosyl beta-D-fructoside + D-Aldoses (rxn60742)
Consumed in:
- NAD + D-Aldoses <=> NADH + H+ + D-Aldonolactones (rxn19125, EC 1.1.1.121)